Plb1 (MGI:MGI:1922406)
GO-CAM causal activity model. Organism: Mus musculus.

Annotated activities:
- Plb1 acts causally upstream of or within positive regulation of acrosome reaction [mutant phenotype: PMID 23943622]